Network of differentially expressed genes in transgenics at 12 months (parametric and nonparametric approaches)
HMGA1 drives stem cell, inflammatory pathway, and cell cycle progression genes during lymphoid tumorigenesis. Andrew Schuldenfrei, et al. BMC Genomics. 2011;12:549-549. PMC3245506, F6

Network of differentially expressed genes in transgenics at 12 months (parametric and nonparametric approaches). Using 117 differentially expressed genes as the focus gene set identified by both a parametric and nonparametric approach and IPA, the highest-scoring network was Cell Cycle, Cellular Development, and Cellular Growth and Proliferation (score = 58). Colors, arrows, lines and abbreviations are described under Figure 1.

Text mining of the figure suggests these Homo sapiens genes: CD2, CCNE2, CR2, MB, FCER2, HMGA1, LPP, TFRC, KPNA3, MYBL2, APP, MTPN, APC, TPX2, CDKN2A, ST8SIA1, HMMR, AKAP13, MRAS, CCNA2, VAV3, S1PR3, RAPGEF1, CCNG1, RRM2
